Text mining of the figure suggests these Homo sapiens genes: FCGBP, MUC2, TFF3, IL4
Text mining of the figure suggests these Mus musculus genes: Fcgbp, Muc2, Tff3, Il4

Caption: The defense mechanism of FCGBP in mucosal diseases of the colon. (A) After entering the intestinal dense mucosa, bacterial compounds bind to Toll-like receptors, activating the NF-κB signaling pathway and promoting further mucus release. (B) After microorganisms, such as parasites, are detected by DCs or macrophages, their antigens are presented to T cells where they induce cytokines such as IL-13 and other cytokines secretion, promoting FCGBP production. (C) After FCGBP interacts with an IgG antigen complex, it is transported across the mucosa and is recognized by macrophages. (D) FCGBP-TFF3 complexes bind to bacteria to prevent them from passing through the epithelial barrier. IL, interleukin; FCGBP, IgGFc-binding protein; MUC2, mucin-2; TFF, trefoil factor family; TLRs, Toll-like receptors.
Paper: Role of the mucin-like glycoprotein FCGBP in mucosal immunity and cancer. Qiao Liu, et al. Front Immunol. 2022;13:863317. PMC9354016, F2
Pathway figure: The mucin-like glycoprotein FCGBP in mucosal immunity and cancer
